Metabolome analyses of wild-type and mutants plants
The Combined Loss of Triose Phosphate and Xylulose 5-Phosphate/Phosphate Translocators Leads to Severe Growth Retardation and Impaired Photosynthesis in Arabidopsis thaliana tpt/xpt Double Mutants. Elke J. A. Hilgers, et al. Front Plant Sci. 2018;9:1331. PMC6175978, F5

Metabolome analyses of wild-type and mutants plants. Wild-type and mutant plants impaired in the TPT and/or XPT were grown for 3 weeks under HL-conditions (PFD = 300 μmol⋅m-2⋅s-1) in the long-day. Samples for metabolite extractions were taken either at about the middle of the dark period (i.e., 5 h in the dark), at the beginning of the light period (i.e., 1 h in the light), or in the middle of the light period (i.e., 8 h in the light). The small heatmaps for each metabolite and the color scheme for the log2-ratios are defined under ‘Samples and Conditions’. The background colors in the metabolic sketch highlight aspects of various pathways, i.e., light green, reactions specific for the Calvin-Benson cycle including initial reactions of photorespiration; light blue, reactions of the OPPP and the overlap with the Calvin-Benson cycle; light cyan, reactions of photorespiration; light brown, glycolysis and TCA cycle as well as aspects of amino acid biosynthesis; light grey, carbohydrate metabolism. The colors of the arrows incidate more specifically reactions of individual pathways or groups of pathways, i.e., green, Calvin-Benson cycle and photorespiration; dark red, oxidative part of the OPPP; dark blue, regenerative part of the OPPP and Calvin-Benson cycle; blue, carbohydrate metabolism; red glycolysis and TCA; purple, amino acid metabolism including the shikimate pathway. The metabolites in black letters have been determined by GC-MS or LC-MS/MS whereas the grey-lettered metabolites indicate important intermediates that have not been determined. All phosphorylated metabolites, ATP and AMP, as well as Asn and Trp were determined by LC-MS/MS, all remaining metabolites were determined by GC-MS. Please note that, for the sake of clarity, compartmentation has been omitted. The data represent the mean ± SE of n = 3 to 5 replicates. The metabolite contents at each time point of the day are contained in Supplementary Tables , with a statistical analysis in , .
